Organism: Mus musculus

Ligands in cell-cell communication lists:
- Scarb1 (Scavenger receptor class B member 1): listed by Ding 2016
- Tlr2 (Toll-like receptor 2): listed by Ding 2016; most lists have ligand and receptor the other way round
- Tlr4 (Toll-like receptor 4): listed by Ding 2016; most lists have ligand and receptor the other way round

Receptor: Hsp90b1
Protein name: Endoplasmin